CDP-1,2-dihexadec-9-enoylglycerol (cpd15418) in ModelSEED biochemistry

formula C44H75N3O15P2, charge -2, mass 947.0

BiGG cdpdhdec9eg

Formed in:
- CTP + 1,2-dihexadec-9-enoyl-sn-glycerol 3-phosphate <=> PPi + CDP-1,2-dihexadec-9-enoylglycerol (rxn08310, EC 2.7.7.41)
Consumed in:
- H2O + CDP-1,2-dihexadec-9-enoylglycerol <=> CMP + H+ + 1,2-dihexadec-9-enoyl-sn-glycerol 3-phosphate (rxn08203, EC 3.6.1.26)
- Glycerol-3-phosphate + CDP-1,2-dihexadec-9-enoylglycerol <=> CMP + Phosphatidylglycerophosphate dihexadec-9-enoyl (rxn09112, EC 2.7.8.5)
- L-Serine + CDP-1,2-dihexadec-9-enoylglycerol <=> CMP + 2 H+ + phosphatidylserine dihexadec-9-enoyl (rxn09209, EC 2.7.8.8)